An enzyme

[Reaction]
  adenine in double-stranded RNA + H2O = hypoxanthine in double-stranded RNA + NH3

[Reactions in KEGG]
  Adenine in double-stranded RNA + H2O <=> Hypoxanthine in double-stranded RNA + Ammonia (R13080)

[Substrates]
  adenine in double-stranded RNA; H2O

[Products]
  hypoxanthine in double-stranded RNA; NH3

Name of this enzyme: double-stranded RNA adenine deaminase
EC 3.5.4.37
Class: Hydrolases > Acting on carbon-nitrogen bonds, other than peptide bonds > In cyclic amidines
Systematic name: double-stranded RNA adenine aminohydrolase
Also called: ADAR; double-stranded RNA adenosine deaminase; dsRAD; dsRNA adenosine deaminase; DRADA1; double-stranded RNA-specific adenosine deaminase

[Comment]
  This eukaryotic enzyme is involved in RNA editing. It destabilizes double-stranded RNA through conversion of adenosine to inosine. Inositol hexakisphosphate is required for activity [4].

[Orthologs]
  double-stranded RNA-specific adenosine deaminase (ADAR, ADAR1, K12968): human ADAR

[History]
  EC 3.5.4.37 created 2013

[References]
  Hough RF and Bass BL. Purification of the Xenopus laevis double-stranded RNA adenosine deaminase. J Biol Chem 269:9933-9 (1994) PMID:8144588
  O'Connell MA et al. Purification of native and recombinant double-stranded RNA-specific adenosine deaminases. Methods 15:51-62 (1998) PMID:9614652
  Wong SK et al. Substrate recognition by ADAR1 and ADAR2. RNA 7:846-58 (2001) PMID:11421361
  Macbeth MR et al. Inositol hexakisphosphate is bound in the ADAR2 core and required for RNA editing. Science 309:1534-9 (2005) PMID:16141067
